Causal activity model. Organism: Danio rerio.

1. activity of ptpn11a [PMID 29203641]
   is causally upstream of step 3 (MAPK cascade) [PMID 29203641]
2. activity of ptpn11b [PMID 29203641]
   is causally upstream of step 3 (MAPK cascade) [PMID 29203641]
3. MAPK cascade
   occurs in: regenerating fin [PMID 29203641]
   is causally upstream of, positive effect (+) step 4 (cell population proliferation) [PMID 29203641]
4. cell population proliferation
   part of: fin regeneration [PMID 29203641]

Gene products: ptpn11a, ptpn11b

Model: ZDB-PUB-171206-5